5'-Dephospho-DNA (cpd12086) in ModelSEED biochemistry

formula C15H23O13P2R3, charge -2, mass 476.0

KEGG C02374

Consumed in:
- ATP + 5'-Dephospho-DNA <=> ADP + 5'-Phospho-DNA (rxn06503, EC 2.7.1.78)
- ATP + 5'-Dephospho-DNA <=> ADP + H+ + DNA 5'-phosphate (rxn39428)